gadusol biosynthesis

Organisms with evidence: Danio rerio, Streptomyces hygroscopicus subsp. jinggangensis
Source: MetaCyc
The source copy stores no step order; order and directions below are inferred from shared metabolites.

Steps:
1. α-D-sedoheptulopyranose 7-phosphate => 2-epi-5-epi-valiolone + phosphate (EC 4.2.3.152; RXN-9140)
   enzyme: 2-epi-5-epi-valiolone synthase [Danio rerio], encoded by eevs (E7EXW6); cofactors: NAD+, Co2+
   enzyme: 2-epi-5-epi-valiolone synthase [Streptomyces hygroscopicus], encoded by valA (SHJG_0276); cofactors: NAD+, Co2+
2. 2-epi-5-epi-valiolone + NAD+ => desmethyl gadusol + NADH + H+ (EC 1.1.1.M23; RXN-17364)
   enzyme: 2-epi-5-epi-valiolone dehydrogenase [Danio rerio], encoded by zgc:113054 (Q5BLE6)
3. S-adenosyl-L-methionine + desmethyl gadusol => S-adenosyl-L-homocysteine + gadusol + H+ (EC 2.1.1.M22; RXN-17375)
   enzyme: desmethyl gadusol O-methyltransferase [Danio rerio], encoded by zgc:113054 (Q5BLE6)

Genes (3): eevs, valA, zgc:113054

Identifier: PWY-7752
Pathway class: Secondary Metabolite Biosynthesis
Expected taxonomic range: Vertebrata
